Organism: Escherichia coli K-12
EC: 1.1.1.298

Function
Involved in oxidoreductase activity. Makes part of the rut operon, which is required for the utilization of pyrimidines as sole nitrogen source.

Reactions catalysed
Malonic semialdehyde + NADPH + Hydrogen Ion => Hydroxypropionic acid + NADP

Enzyme or complex: predicted malonic semialdehyde reductase (Putative NADH dehydrogenase/NAD(P)H nitroreductase rutE, rutE, UniProt P75894)